MNXR159418: 2-lysophosphatidylethanolamine O-acyl transferase (16:0/20:5(5Z,8Z,11Z,14Z,17Z))

Reaction: Phosphatidylethanolamine(16:0/20:5(5Z,8Z,11Z,14Z,17Z)) + CoA = (5Z,8Z,11Z,14Z,17Z)-eicosapentaenoyl-CoA + 1-hexadecanoyl-sn-glycero-3-phosphoethanolamine
Not balanced or not checked.
Compounds:
- Phosphatidylethanolamine(16:0/20:5(5Z,8Z,11Z,14Z,17Z)) (MNXM1093853; biggM:pe160205n3)
- CoA (MNXM727276; chebi:57287), C21H32N7O16P3S, charge -4, SMILES CC(C)(COP(=O)([O-])OP(=O)([O-])OC[C@H]1O[C@@H](N2C=NC3=C2N=CN=C3N)[C@H](O)[C@@H]1OP(=O)([O-])[O-])[C@@H](O)C(=O)NCCC(=O)NCCS
- (5Z,8Z,11Z,14Z,17Z)-eicosapentaenoyl-CoA (MNXM1105681; chebi:73862), C41H60N7O17P3S, charge -4, SMILES CC/C=C\C/C=C\C/C=C\C/C=C\C/C=C\CCCC(=O)SCCNC(=O)CCNC(=O)[C@H](O)C(C)(C)COP(=O)([O-])OP(=O)([O-])OC[C@H]1O[C@@H](N2C=NC3=C2N=CN=C3N)[C@H](O)[C@@H]1OP(=O)([O-])[O-]
- 1-hexadecanoyl-sn-glycero-3-phosphoethanolamine (MNXM32511; chebi:73004), C21H44NO7P, charge 0, SMILES CCCCCCCCCCCCCCCC(=O)OC[C@@H](O)COP(=O)([O-])OCC[NH3+]

The same reaction in each source database:
- BiGG LPEAT_PALM_EPA_sn2_c (2-lysophosphatidylethanolamine O-acyl transferase (16:0/20:5(5Z,8Z,11Z,14Z,17Z))): Coenzyme A + Phosphatidylethanolamine(16:0/20:5(5Z,8Z,11Z,14Z,17Z)) = Timnodonyl coenzyme A + 1-Acyl-sn-glycero-3-phosphoethanolamine (n-C16:0)
